Metabolic pathway in the generation of anti-allergic/inflammatory lipid mediators from the dietary oil
Sphingolipids and Epoxidized Lipid Metabolites in the Control of Gut Immunosurveillance and Allergy. Jun Kunisawa, et al. Front Nutr. 2016;3:3. PMC4728802, F1

Metabolic pathway in the generation of anti-allergic/inflammatory lipid mediators from the dietary oil. ALA is enriched in some kinds of dietary oil (e.g., linseed oil) and absorbed into the intestinal tissues where it is metabolized into EPA after several reactions mediated by various enzymes (e.g., elongase and desaturases). EPA is epoxidized by CYP450 to generate 17,18-EpETE, which exerts anti-allergic properties in the intestine. Abbreviations: ALA, α-linolenic acid; CYP, cytochrome P450; EPA, eicosapentaenoic acid; EpETE, epoxy eicosatetraenoic acid; LA, linoleic acid; OA, oleic acid; PA, palmitic acid; SA, stearic acid.
